Tricarboxylic acid cycle in Syntrophotalea carbinolica (strain DSM 2380 / NBRC 103641 / GraBd1) (Pelobacter carbinolicus)

Class: Carbohydrate metabolism

Sub-pathway: succinate from succinyl-CoA (ligase route)
Step 1 of 1: Succinate--CoA ligase [ADP-forming] subunit beta, gene sucC (Pcar_0247), UniProt Q3A7Y4, EC 6.2.1.5
  succinyl-CoA + ADP + phosphate => succinate + ATP + CoA [RHEA:17661]
  succinyl-CoA + GDP + phosphate => GTP + succinate + CoA [RHEA:22120]
  Cofactors: Mg(2+)
  Evidence for the pathway: by sequence model
